T cell coinhibition in prostate cancer: new immune evasion pathways and emerging therapeutics
T cell coinhibition in prostate cancer: new immune evasion pathways and emerging therapeutics. Yael S Barach, et al. Trends Mol Med. ;17(1):47-55. PMC3039708, Figure 3

APCs (light blue) take up antigens (red circles) released from tumor cells and present them to T cells (pink) in the context of B7-1 and B7-2 costimulation. Tumor cells (orange) can also present tumor antigens to T cells in the absence of costimulation. Upon T cell activation, CTLA-4 and PD-1 are expressed and inhibit immune responses. Therefore, specific blockade of CTLA-4, leaving TCR and CD28 signaling intact, enhances antitumor immunity. Blockade of CTLA-4 on Tregs (blue) might also reduce Treg-mediated immunosuppression. Immune cells infiltrating prostate cancer have enhanced expression of PD-L1 and PD-1. Therefore immunotherapies blocking the PD-1/PD-L1 pathway are being tested. Finally, both B7x and B7-H3 inhibit T cell functions and are overexpressed by many human cancers including prostate cancer. Consequently, blockade of tumor associated B7-H3 and B7x could be another attractive approach in tumor immunotherapy.

Text mining of the figure suggests these Homo sapiens genes: CD28, APC, FOXP3
